Automatic matches of the figure's words to Homo sapiens gene names (unchecked): MTOR, MYC, AKT3, NEXN-AS1, NRAS, ERBB3, JUN, GRB2, EGFR, ZNF76, LINC00173, CHUK, ERVK13-1, YLPM1, LYN, SHC1, KRAS, ZNF71, PLCB3, GNB2

Caption: Sub-pathways identified using the sub-pathway strategy. Yellow and blue nodes stand for lncRNAs and mRNAs, respectively. (A) MAPK signaling pathway (path: 04010_1, FDR=2.80E-16). (B) ErbB signaling pathway (path: 04012_1, FDR=5.35E-16). (C) Chemokine signaling pathway (path: 04062_2, FDR=1.96E-15).
Paper: Sub-pathway based approach to systematically track candidate sub-pathway biomarkers for heart failure. Dong-Mei Han. Exp Ther Med. 2019 Apr;17(4):3162-3168. PMC6434253, F2
Pathway figure: Sub-pathways identified using the sub-pathway strategy
